Heterotrimeric G protein complex (GNAI1, GNB5, GNG7)
Homo sapiens, CORUM

Synonyms: GNAI1-GNB5-GNG7 complex; G protein alpha-beta-gamma trimer; G-protein alphai1-beta5-gamma7 complex
Functions: heterotrimeric G-protein complex; signal transduction; regulation of G protein-coupled receptor signaling pathway
Cell line: Sf9 cells
Purification: coimmunoprecipitation
Reference: PMID 25733868

Subunits (3):
- GNB5 (G protein subunit beta 5): Guanine nucleotide-binding protein subunit beta-5
- GNAI1 (G protein subunit alpha i1): Guanine nucleotide-binding protein G(i) subunit alpha-1
- GNG7 (G protein subunit gamma 7): Guanine nucleotide-binding protein G(I)/G(S)/G(O) subunit gamma-7
